A drug

Properties:
Formula: C18H13ClFN3. HCl
Exact mass: 361.0549
Mol weight: 362.22

Efficacy:
Anesthetic (intravenous), Sedative-hypnotic

Pathways of the targets:
Neuroactive ligand-receptor interaction (hsa04080)
GABAergic synapse (hsa04727)

Metabolism:
Enzyme: CYP3A4

Class:
Neuropsychiatric agent
DG01835  Benzodiazepine sedative-hypnotics
DG01567  GABA-A receptor agonist
DG03199  Antiepileptic agent
Metabolizing enzyme substrate
DG01633  CYP3A/CYP3A4 substrate
DG02913  CYP3A4 substrate

This drug is Midazolam hydrochloride (USAN).
KEGG drug D00696
Also called: Versed (TN)

Products:
MIDAZOLAM (Almaject), MIDAZOLAM (Almaject), MIDAZOLAM (Cardinal Health 107), MIDAZOLAM (Civica), MIDAZOLAM (Fresenius Kabi USA), MIDAZOLAM (Fresenius Kabi USA), MIDAZOLAM (Fresenius Kabi USA), MIDAZOLAM (Henry Schein), MIDAZOLAM (Henry Schein), MIDAZOLAM (Henry Schein), MIDAZOLAM (Henry Schein), MIDAZOLAM (Henry Schein), MIDAZOLAM (Hikma Pharmaceuticals USA), MIDAZOLAM (Hikma Pharmaceuticals USA), MIDAZOLAM (Hikma Pharmaceuticals USA), MIDAZOLAM (Hikma Pharmaceuticals USA), MIDAZOLAM (Hospira), MIDAZOLAM (Hospira), MIDAZOLAM (Hospira), MIDAZOLAM (Micro Labs Limited), MIDAZOLAM (REMEDYREPACK), MIDAZOLAM (SOMERSET THERAPEUTICS), MIDAZOLAM (SOMERSET THERAPEUTICS), MIDAZOLAM (Sagent Pharmaceuticals), MIDAZOLAM (Sagent Pharmaceuticals), MIDAZOLAM (Steriscience Specialties Private Limited), MIDAZOLAM (Steriscience Specialties Private Limited), MIDAZOLAM HYDROCHLORIDE (A-S Medication Solutions), MIDAZOLAM HYDROCHLORIDE (A-S Medication Solutions), MIDAZOLAM HYDROCHLORIDE (American Health Packaging), MIDAZOLAM HYDROCHLORIDE (Belcher Pharmaceuticals), MIDAZOLAM HYDROCHLORIDE (Bryant Ranch Prepack), MIDAZOLAM HYDROCHLORIDE (Gland Pharma Limited), MIDAZOLAM HYDROCHLORIDE (Gland Pharma Limited), MIDAZOLAM HYDROCHLORIDE (Henry Schein), MIDAZOLAM HYDROCHLORIDE (Heritage Pharmaceuticals Inc. d/b/a Avet Pharmaceuticals), MIDAZOLAM HYDROCHLORIDE (Heritage Pharmaceuticals Inc. d/b/a Avet Pharmaceuticals), MIDAZOLAM HYDROCHLORIDE (Hikma Pharmaceuticals USA), MIDAZOLAM HYDROCHLORIDE (Jvet Pharmaceuticals LLC), MIDAZOLAM HYDROCHLORIDE (Padagis US LLC), MIDAZOLAM HYDROCHLORIDE (Precision Dose), MIDAZOLAM HYDROCHLORIDE (Precision Dose), MIDAZOLAM IN SODIUM CHLORIDE (FRESENIUS KABI USA), MIDAZOLAM IN SODIUM CHLORIDE (Gland Pharma Limited), MIDAZOLAM IN SODIUM CHLORIDE (Hikma Pharmaceuticals USA), MIDAZOLAM IN SODIUM CHLORIDE (Sagent Pharmaceuticals)

Classification:
Anatomical Therapeutic Chemical (ATC) classification > N NERVOUS SYSTEM > N05 PSYCHOLEPTICS > N05C HYPNOTICS AND SEDATIVES > N05CD Benzodiazepine derivatives > N05CD08 Midazolam
Drug groups > Neuropsychiatric agent > DG01835  Benzodiazepine sedative-hypnotics > DG00920  Midazolam
Drug groups > Neuropsychiatric agent > DG01567  GABA-A receptor agonist > DG00920  Midazolam
Drug groups > Neuropsychiatric agent > DG03199  Antiepileptic agent > DG00920  Midazolam
Drug groups > Metabolizing enzyme substrate > DG01633  CYP3A/CYP3A4 substrate > DG02913  CYP3A4 substrate > DG00920  Midazolam
Drug classes > Neuropsychiatric agent > DG03199  Antiepileptic agent
Target-based classification of drugs > Ion channels > Ligand-gated ion channels > GABA (ionotropic) > GABR
New drug approvals in Europe [br08329.html] > European public assessment reports (EPAR) authorised medicine
Drug metabolizing enzymes and transporters [br08309.html] > Drug metabolizing enzymes

Comment:
Benzodiazepines
ATC code: N05CD08
Chemical structure group: DG00920
Product (DG00920): D00550<JP/US> D00696<US>

Cross-references:
CAS: 59467-96-8
PubChem: 7847761
ChEBI: 6932
LigandBox: D00696
NIKKAJI: J300.613A
